RBM34 (Homo sapiens): relations recorded in Comparative Toxicogenomics Database
This database curates links between chemicals and genes. Its gene-to-gene pairs are inferred by rule, often only because both genes are linked to the same chemical, so the cited papers may not show a direct effect.

RBM34 has its expression controlled by NOG [PMID 27188386].
RBM34 is affected by (S)-colchicine [PMID 24211769]; 5-aza-2'-deoxycytidine [PMID 19194470]; CGP 52608 [PMID 28238834]; FR900359 [PMID 37730182]; N(alpha)-methyl-L-tryptophan [PMID 31054353]; Resveratrol [PMID 23557933]; adenine [PMID 24211769]; all-trans-retinoic acid [PMID 21934132]; aristolochic acid A [PMID 33212167]; benzo[a]pyrene [PMID 27901495, 30157460, 33278487]; bisphenol A [PMID 25047013, 25181051]; caffeine [PMID 35688186]; cisplatin [PMID 24211769]; cyclosporin A [PMID 20106945, 25562108]; cytarabine [PMID 19194470]; diazinon [PMID 22964155]; dicrotophos [PMID 28302478]; dorsomorphin [PMID 27188386]; ethyl methanesulfonate [PMID 24211769]; etoposide [PMID 24211769]; hexadecanoic acid [PMID 28073184]; methyl methanesulfonate [PMID 24211769]; mitomycin C [PMID 24211769]; ribonucleotide; trichostatin A [PMID 26272509, 27188386].
RBM34 is affected by valproic acid [PMID 25979313]; zebularine [PMID 19194470].
RBM34 is in a complex with RORA.